Organism: Homo sapiens
Source: PhosphoSitePlus regulatory sites

Modified sites with a known effect (5):
- K418 sumoylation: NGQEPVIkLENRQEA | function: enzymatic activity, inhibited | PMID 16120648
- K574 ubiquitylation: TILLEEAkAKDSGKS | function: protein degradation | note: regulation of IFN-signaling induced anti-viral activity | PMID 27729454
- K576 ubiquitylation: LLEEAKAkDSGKSEE | function: protein degradation | note: regulation of IFN-signaling induced anti-viral activity | PMID 27729454
- S825 phosphorylation: TMLLLSRsPEAQPKT | function: phosphorylation | process: carcinogenesis, inhibited; apoptosis, induced | note: induces phosphorylation of eIF2 | PMID 32812257
- T1033 phosphorylation: RLGERLRtMSCSDKI | domain A_deamin | function: enzymatic activity, inhibited | PMID 31095429

Protein: ADAR (adenosine deaminase RNA specific)
Protein type: EC 3.5.4.37; Hydrolase; Nucleolus; RNA processing; RNA-binding
UniProt: P55265
